Regulon: HypR regulon
Organism: Vibrio parahaemolyticus RIMD 2210633
Source: RegPrecise 3
Regulator type: Transcription factor
Regulation mode: activator (repressor)
Size: 8 genes in 5 operons
Method: comparative genomics reconstruction; positions are relative to the first gene's start codon
Biological process: Proline and 4-hydrohyproline utilization
Effector: Proline; 4-hydroxyproline
Regulator family: GntR/Others
Regulator locus tag: VP1328
Regulog: HypR - Vibrionales

Regulated operons:
- hypD. Site: ATTGCATACAAT at -34 (score 5). Genes: hypD (VP1335): 1-pyrroline-4-hydroxy-2-carboxylate deaminase (EC 3.5.4.22) # predicted.
- COG687 (PotD)-COG2423. Site: ATTGTATAAAAT at -104 (score 4.9). Genes: COG687 (PotD) (VP1332): Probable binding protein component of ABC transporter; COG2423 (VP1333): Predicted ornithine cyclodeaminase, mu-crystallin homolog.
- hypE-hypH. Site: ATTGTATACAAT at -78 (score 5.3). Genes: hypE (VP1330): Proline racemase /4-hydroxyproline epimerase (EC 5.1.1.8); hypH (VP1329): Ketoglutarate semialdehyde dehydrogenase (EC 1.2.1.26) # hydroxy-L-proline-inducible.
- hypR-VP1327. Site: ATTGGATACAAT at -36 (score 4.8). Genes: hypR (VP1328): Predicted regulator for proline and hydrohyproline utilization, GntR family; VP1327: hypothetical protein.
- hypO. Site: ATTGTATACAAT at -44 (score 5.3). Genes: hypO (VP1331): D-amino acid dehydrogenase (EC 1.4.99.1) family protein in hydroxy-L-proline catabolic cluster.
